# NFKBIZ (NFKB inhibitor zeta)

Organism: Homo sapiens
Source: TRRUST v2
Content: regulatory links found by sentence-based text mining and checked by hand

Targets, direction not stated (1):
- DEFB4A (defensin beta 4A): PMID 18362142
